FAM120AOS (Homo sapiens): relations recorded in Comparative Toxicogenomics Database

FAM120AOS is affected by aflatoxin B1 [PMID 27153756]; atrazine [PMID 22378314]; avobenzone [PMID 31016361]; cyclosporin A [PMID 25562108, 27989131]; doxorubicin [PMID 29803840]; methylisothiazolinone [PMID 31629900]; ozone [PMID 35430440]; sunitinib [PMID 31533062]; trichostatin A [PMID 28542535]; valproic acid [PMID 25979313, 29154799].